Ortholog: uncharacterized protein
KEGG ortholog K06975

[Functional classification]
- KEGG Orthology (KO) > Not Included in Pathway or Brite > Poorly characterized > Function unknown

[Genes in model organisms]
- Homo sapiens (human): NATD1
- Mus musculus (house mouse): Natd1
- Caenorhabditis elegans (nematode): ZK1098.11
- Arabidopsis thaliana (thale cress): AT1G21770, AT1G77540
- Escherichia coli K-12 MG1655: yjdJ
- Rattus norvegicus (rat): Natd1
- Danio rerio (zebrafish): natd1
- Pseudomonas aeruginosa PAO1: PA1749

[Cross-references]
- COG: COG2388
